ykoK regulon
Bacillus subtilis subsp. subtilis str. 168, RegPrecise 3

Biological process: Magnesium homeostasis
Effector: Magnesium ion, (Mg2+)
Regulator family: RF00380
Regulog: ykoK - Bacillales
Regulator type: RNA regulatory element
Size: 1 genes in 1 operons
Method: comparative genomics reconstruction; positions are relative to the first gene's start codon

Regulated operons:
- mgtE. Element: AGGAACTTCGTTAGG... at -396 (score 147.8). Genes: mgtE (BSU13300): Magnesium transporter.
